acetaminophen sulfate ester
Mus musculus, Comparative Toxicogenomics Database, MeSH C045667

Interactions in context:
- OGT gene mutant form inhibits the reaction [Acetaminophen results in increased abundance of acetaminophen sulfate ester] (PMID 29325178)

Effects on cell and tissue processes:
- [Acetaminophen affects response to paracetamol] which results in increased abundance of acetaminophen sulfate ester, in Liver (PMID 29739258)
- Fomepizole inhibits the reaction [[Acetaminophen affects response to paracetamol] which results in increased abundance of acetaminophen sulfate ester], in Liver (PMID 29739258)
- [tanshinone results in increased xenobiotic metabolic process] which results in increased abundance of acetaminophen sulfate ester, in Kidney (PMID 35243748)
